Left side:
- tetracosanoate: CHEBI:31014; formula C24H47O2, charge -1; SMILES CCCCCCCCCCCCCCCCCCCCCCCC(=O)[O-]
- O2 [dioxygen]: CHEBI:15379; formula O2, charge 0; SMILES O=O
- 2 x Fe(II)-[cytochrome b5]: GENERIC:10438; reactive part Fe(2+) (CHEBI:29033)
- 2 x H(+) [hydron]: CHEBI:15378; formula H, charge 1; SMILES [H+]
Right side:
- (R)-2-hydroxytetracosanoate [(R)-2-hydroxylignocerate]: CHEBI:75935; formula C24H47O3, charge -1; SMILES CCCCCCCCCCCCCCCCCCCCCC[C@@H](O)C(=O)[O-]
- H2O [water]: CHEBI:15377; formula H2O, charge 0; SMILES O
- 2 x Fe(III)-[cytochrome b5]: GENERIC:10439; reactive part Fe(3+) (CHEBI:29034)
Reaction SMILES (left to right): CCCCCCCCCCCCCCCCCCCCCCCC(=O)[O-].[Fe+2].[Fe+2].O=O.[H+].[H+]>>CCCCCCCCCCCCCCCCCCCCCC[C@@H](O)C(=O)[O-].[Fe+3].[Fe+3].[H]O[H]
Status: approved, chemically balanced.

Enzymes curated in Swiss-Prot (4 proteins, 4 organisms):
- Homo sapiens (Human): FA2H, Fatty acid 2-hydroxylase (Q7L5A8; physiological direction left-to-right; experimental; PMID:15337768, PMID:15863841, PMID:17355976)
- Macaca fascicularis (Crab-eating macaque) (Cynomolgus monkey): FA2H, Fatty acid 2-hydroxylase (Q4R4P4; physiological direction left-to-right; by similarity)
- Mus musculus (Mouse): Fa2h, Fatty acid 2-hydroxylase (Q5MPP0; physiological direction left-to-right; by similarity)
- Rattus norvegicus (Rat): Fa2h, Fatty acid 2-hydroxylase (Q2LAM0; physiological direction left-to-right; curator inference; PMID:17901466)

Literature: PMID:15863841

These participants make up RHEA:38559: tetracosanoate + 2 Fe(II)-[cytochrome b5] + O2 + 2 H(+) = (R)-2-hydroxytetracosanoate + 2 Fe(III)-[cytochrome b5] + H2O
Gene Ontology function: GO:0120520 free fatty acid 2-hydroxylase activity
Specific form of: a 1,2-saturated fatty acid + 2 Fe(II)-[cytochrome b5] + O2 + 2 H(+) = a (R)-2-hydroxy fatty acid + 2 Fe(III)-[cytochrome b5] + H2O (RHEA:38855)
